Pathway figure: The adaptive unfolded protein response (UPR)
Paper: Endoplasmic Reticulum Stress and Type 2 Diabetes. Sung Hoon Back, et al. Annu Rev Biochem. ;81:767-793. PMC3684428, F1
Candidate Homo sapiens genes, from OCR of the figure and alias matching: ELF2, EIF2A, ATF4, XBP1, ATF6, TF

Caption: The adaptive unfolded protein response (UPR). Activation of three UPR pathways initiates the adaptive endoplasmic reticulum (ER) stress response. During activation of the UPR in mammals, BiP (immunoglobulin heavy chain binding protein, also known as GRP78) is sequestered through binding to unfolded or misfolded polypeptide chains, thereby leading to BiP release from the ER stress sensors for their activation. Unconventional cytoplasmic splicing, mediated by IRE1α, removes a 26-nucleotide intron from unspliced X-box-binding protein 1 (Xbp1) mRNA (encoding 267 amino acids) to produce a translational frameshift, yielding a fusion protein encoded from two evolutionarily conserved open reading frames (). The fusion protein, XBP1s, acts as a potent transcription factor for expression of UPR target genes involved in protein folding and export from the ER, export and degradation of misfolded proteins, and lipid biosynthesis, to resolve ER stress (). Upon accumulation of unfolded protein in the ER lumen, oligomerization of the PKR-like ER kinase (PERK) in ER membranes induces its autophosphorylation and kinase domain activation (, ). Activated PERK phosphorylates serine 51 on the α-subunit of heterotrimeric eIF2 (). When eukaryotic translation initiation factor 2α (eIF2α) is phosphorylated, the eIF2 complex shows increased affinity for its guanine nucleotide exchange factor eIF2B and sequesters all available eIF2B. Because the cellular level of eIF2B is 10- to 20-fold lower than the level of eIF2, very small changes in eIF2α phosphorylation can dramatically change the rate of translation initiation (). Inhibition of general mRNA translation by the phosphorylation of eIF2α reduces accumulation of misfolded protein in the ER lumen (), thereby protecting the cell from diverse stimuli that perturb the ER homeostasis. In contrast to inhibition of general mRNA translation, the PERK/eIF2α pathway stimulates the translation of several specific mRNAs containing multiple 53-upstream open reading frames, such as Atf4 and Atf5, Chop, Gadd34, and the cationic amino acid transporter 1 (Cat-1, an Na+-independent transporter of L-arginine and L-lysine) (, ). Among them, ATF4 activates transcription of the adaptive genes that encode functions in ER protein folding, endoplasmic reticulum–associated degradation (ERAD), amino acid biosynthesis and transportation, and the antioxidative stress response (). Under ER stress, ATF6α and ATF6βare released from BiP and translocate to the Golgi complex, where they are cleaved by Golgi-resident proteases, first by S1P (site 1 protease) and then in the intramembrane region by S2P (site 2 protease), to release the N-terminal basic leucine zipper protein (bZIP) transcription factor domain (). The bZIP domain of ATF6α then translocates into the nucleus, where it activates the transcription of genes encoding ER-localized molecular chaperones and folding enzymes, ERAD, protein secretion machineries, and ER biogenesis (), in some cases in cooperation with XBP1s ().
